Curated chemical-gene interactions, Comparative Toxicogenomics Database
Organism: Homo sapiens

Interactions in context:
- the compound binds to and results in decreased activity of GLRA1 protein (PMID 15081878)

Compound: 3-(2'-phosphonomethyl(1,1'-biphenyl)-3-yl)alanine (MeSH C091378)
